Organism: Homo sapiens

Regulation collected from pathway and interaction resources:
1. CHEK1 (Serine/threonine-protein kinase Chk1) activates [this gene product] [BioGRID, HINT, HPRD, HPRD-phos, IntAct, PhosphoPoint, PhosphoSite, REACH, RLIMS-P, SIGNOR, SPIKE, Sparser, Wang, dbPTM, iPTMnet; PMID 15707391, 16880517, 12766152, 16123041, 16963448, 21680713, 33789090, 22655267, 18451105]
2. ATR (Serine/threonine-protein kinase ATR) inhibits [this gene product] [HPRD, PhosphoPoint, REACH, RLIMS-P, SPIKE, Sparser, Wang; PMID 12766152, 19473886, 24500207, 18077418, 18309293]
3. PLK1 (Serine/threonine-protein kinase PLK1) inhibits (majority of sources) or activates [this gene product] [NCI-PID, PhosphoSite, SIGNOR, SPIKE, Wang, iPTMnet; PMID 16885022, 16885021, 16934469, 15163406]
4. CDC7 (Cell division cycle 7-related protein kinase) activates [this gene product] [HINT, PhosphoSite, SIGNOR, iPTMnet; PMID 18084324, 23598722, 27401717]
5. E2F4 (Transcription factor E2F4) inhibits [this gene product] [ACSN, SPIKE; PMID 16135806, 17251008, 18319725]
6. USP20 (Ubiquitin carboxyl-terminal hydrolase 20) activates [this gene product] [HINT, SIGNOR; PMID 25326330, 25355518]
7. USP28 (Ubiquitin carboxyl-terminal hydrolase 28) activates (majority of sources) or inhibits [this gene product] [HPRD, SPIKE; PMID 16901786, 19680264]
8. USP7 (Ubiquitin C-terminal hydrolase 7) activates [this gene product] [SPIKE; PMID 19680264, 19706760]
9. ANAPC1+ANAPC10+ANAPC11+ANAPC13+ANAPC2+ANAPC4+ANAPC5+ANAPC7+CDC16+CDC23+CDC26+CDC27 complex inhibits [this gene product] [SIGNOR; PMID 18662541]
10. ATM (Serine-protein kinase ATM) acts on [this gene product] [SPIKE; PMID 17525332]
11. BTRC+CUL1+SKP1 complex inhibits [this gene product] [SPIKE; PMID 18285803]
12. CASP7 (Caspase-7) activates [this gene product] [HPRD, Wang; PMID 16123041]
13. FBXW11 (F-box/WD repeat-containing protein 11) inhibits [this gene product] [SIGNOR; PMID 16885021]
14. PI4K2A (Phosphatidylinositol 4-kinase type 2-alpha) inhibits [this gene product] [SIGNOR, iPTMnet; PMID 18082599]
15. WDHD1 (WD repeat and HMG-box DNA-binding protein 1) activates [this gene product] [SIGNOR; PMID 26082189]
16. Signalling regulators without a cited paper, each activates [this gene product]: ATRIP [Wang]
17. Signalling regulators without a cited paper, each inhibits [this gene product]: YWHAZ [Wang]
18. E2F4 (Transcription factor E2F4) regulates transcription of [this gene product] [ENCODE-proximal, JASPAR, PAZAR, DoRothEA confidence C; PMID 21247883]
19. Phosphorylation at Ser30 by PLK1 [NCI-PID, PhosphoSite, SIGNOR; PMID 16885021, 16885022, 16934469]
20. Phosphorylation at Ser67 by CDC7 [PhosphoSite]
21. Phosphorylation at Ser110 by CDC7 [PhosphoSite]
22. Phosphorylation at Ser260 by CDC7 [PhosphoSite]
23. Phosphorylation at Ser265 by CDC7 [PhosphoSite]
24. Phosphorylation at Ser704 by CDC7 [PhosphoSite]
25. Phosphorylation at Ser721 by CDC7 [PhosphoSite]
26. Phosphorylation at Ser744 by CDC7 [PhosphoSite]
27. Phosphorylation at Thr916 by CHEK1 [HPRD, KEA, PhosphoSite, REACH, RLIMS-P, SIGNOR, Sparser, dbPTM; PMID 16963448, 21680713, 22655267]
28. Phosphorylation at Ser984 by PI4K2A [SIGNOR; PMID 18082599]
29. Phosphorylation at Ser1129 by CDC7 [PhosphoSite]
30. Phosphorylation at Ser1147 by CDC7 [PhosphoSite]
31. Binding partners, no direction known: BRCA1 [HPRD, SPIKE; PMID 15096610, 16713569]; BTRC [BioGRID, LMPID; PMID 31362447, 16885022]; CDC45 [HINT, IntAct, Wang; PMID 21478680, 23910567, 33961781]; PCNA [SPIKE; PMID 18451105]; RAD9A [HPRD, Wang; PMID 12766152]; TIMELESS [HINT, SPIKE, Wang; PMID 21478680, 34694004, 34700328, 37506699, 18451105]; XPA [SPIKE; PMID 17196446]; XPC [SPIKE; PMID 17196446]

Intercellular roles and location: intracellular

Target: CLSPN
Identifier: Q9HAW4
Protein name: Claspin